4-phenylbutyric acid (part 1 of 2)
Mus musculus, Comparative Toxicogenomics Database, MeSH C075773

4-phenylbutyric acid results in decreased expression of mRNA:
- Ccl2, Dnajb9, Edem1, Il6, Padi2, Tnf (PMID 28698385)

4-phenylbutyric acid results in decreased expression of protein:
- Bax, Casp3, Ddit3, Tgfb1 (PMID 25450231)
- Hspa5 (PMID 28698385)

4-phenylbutyric acid results in increased expression of protein:
- Park7, Th (PMID 21372141)
- Umod (PMID 24567330)

4-phenylbutyric acid results in increased expression of protein mutant form:
- Umod (PMID 24567330)

Interactions in context:
- 4-phenylbutyric acid inhibits the reaction [titanium dioxide results in decreased phosphorylation of AKT1 protein] (PMID 31298478)
- ALPI protein inhibits the reaction [4-phenylbutyric acid results in increased phosphorylation of NFE2L2 protein] (PMID 32407927)
- 4-phenylbutyric acid inhibits the reaction [3-acetyldeoxynivalenol results in increased expression of ATF4 mRNA] (PMID 35413383)
- 4-phenylbutyric acid inhibits the reaction [Busulfan results in increased expression of ATF4 protein] (PMID 35533795)
- 4-phenylbutyric acid inhibits the reaction [cyanoginosin LR results in increased expression of ATF4 protein] (PMID 34175825)
- 4-phenylbutyric acid inhibits the reaction [dibromoacetonitrile results in increased expression of ATF4 protein] (PMID 38065397)
- 4-phenylbutyric acid inhibits the reaction [Glucosamine results in increased expression of ATF4 mRNA] (PMID 30602124)
- 4-phenylbutyric acid inhibits the reaction [Glucosamine results in increased expression of ATF4 protein] (PMID 30602124)
- 4-phenylbutyric acid inhibits the reaction [Hydrogen Peroxide results in increased expression of ATF4 mRNA] (PMID 32578922)
- 4-phenylbutyric acid inhibits the reaction [Hydrogen Peroxide results in increased expression of ATF4 protein] (PMID 32578922)
- 4-phenylbutyric acid inhibits the reaction [Palmitic Acid results in increased expression of ATF4 mRNA] (PMID 36030031)
- 4-phenylbutyric acid inhibits the reaction [perfluorooctanoic acid results in increased expression of ATF4 mRNA] (PMID 32578922)
- 4-phenylbutyric acid inhibits the reaction [perfluorooctanoic acid results in increased expression of ATF4 protein] (PMID 32578922)
- [4-phenylbutyric acid co-treated with Palmitic Acid] results in decreased expression of ATF6 protein (PMID 36030031)
- 4-phenylbutyric acid inhibits the reaction [3-acetyldeoxynivalenol results in increased expression of ATF6 mRNA] (PMID 35413383)
- 4-phenylbutyric acid inhibits the reaction [Arecoline results in increased expression of ATF6 protein] (PMID 38450909)
- 4-phenylbutyric acid inhibits the reaction [Bilirubin results in increased expression of ATF6 mRNA] (PMID 27578021)
- 4-phenylbutyric acid inhibits the reaction [Cadmium Chloride results in increased expression of ATF6 mRNA] (PMID 38242296)
- 4-phenylbutyric acid inhibits the reaction [Cadmium Chloride results in increased expression of ATF6 protein] (PMID 38242296)
- 4-phenylbutyric acid inhibits the reaction [Dibutyl Phthalate results in increased expression of ATF6 protein] (PMID 26804720)
- 4-phenylbutyric acid inhibits the reaction [mono-(2-ethylhexyl)phthalate results in increased expression of ATF6 protein] (PMID 37692514)
- 4-phenylbutyric acid inhibits the reaction [titanium dioxide results in increased cleavage of ATF6 protein] (PMID 31298478)
- 4-phenylbutyric acid inhibits the reaction [cyanoginosin LR results in increased expression of ATG12 mRNA] (PMID 34175825)
- 4-phenylbutyric acid inhibits the reaction [cyanoginosin LR results in increased expression of ATG12 protein] (PMID 34175825)
- 4-phenylbutyric acid inhibits the reaction [cyanoginosin LR results in increased expression of ATG5 mRNA] (PMID 34175825)
- 4-phenylbutyric acid inhibits the reaction [cyanoginosin LR results in increased expression of ATG5 protein] (PMID 34175825)
- 2-(2-amino-3-methoxyphenyl)-4H-1-benzopyran-4-one inhibits the reaction [4-phenylbutyric acid inhibits the reaction [4-methyl-2,4-bis(4-hydroxyphenyl)pent-1-ene results in increased expression of BAX protein]] (PMID 33771661)
- 4-phenylbutyric acid inhibits the reaction [dibromoacetonitrile results in increased expression of BAX protein] (PMID 38065397)
- [4-phenylbutyric acid co-treated with Ficusin] results in increased expression of BCL2 protein (PMID 39299507)
- 4-phenylbutyric acid inhibits the reaction [dibromoacetonitrile results in decreased expression of BCL2 protein] (PMID 38065397)
- 4-phenylbutyric acid inhibits the reaction [dibromoacetonitrile results in increased expression of BECN1 protein] (PMID 38065397)
- 4-phenylbutyric acid inhibits the reaction [Cadmium Chloride results in increased cleavage of CASP1 protein] (PMID 30796460)
- 4-phenylbutyric acid inhibits the reaction [Cadmium Chloride results in increased expression of CASP1 mRNA] (PMID 30796460)
- 4-phenylbutyric acid inhibits the reaction [mono-(2-ethylhexyl)phthalate results in increased expression of CASP1 protein] (PMID 37692514)
- 2-(2-amino-3-methoxyphenyl)-4H-1-benzopyran-4-one inhibits the reaction [4-phenylbutyric acid inhibits the reaction [4-methyl-2,4-bis(4-hydroxyphenyl)pent-1-ene results in decreased expression of CASP12 protein]] (PMID 33771661)
- 4-phenylbutyric acid inhibits the reaction [Arecoline results in increased cleavage of CASP12 protein] (PMID 38450909)
- 4-phenylbutyric acid inhibits the reaction [Arsenic Trioxide results in increased expression of CASP12 protein modified form] (PMID 27638049)
- 4-phenylbutyric acid inhibits the reaction [Lipopolysaccharides results in increased expression of CASP12 protein] (PMID 28245985)
- 4-phenylbutyric acid inhibits the reaction [Rotenone results in increased activity of CASP12 protein] (PMID 17459145)
- 2-(2-amino-3-methoxyphenyl)-4H-1-benzopyran-4-one inhibits the reaction [4-phenylbutyric acid inhibits the reaction [4-methyl-2,4-bis(4-hydroxyphenyl)pent-1-ene results in increased cleavage of CASP3 protein]] (PMID 33771661)
- 4-phenylbutyric acid inhibits the reaction [4-methyl-2,4-bis(4-hydroxyphenyl)pent-1-ene results in increased cleavage of CASP3 protein] (PMID 33771661)
- 4-phenylbutyric acid inhibits the reaction [Arecoline results in increased cleavage of CASP3 protein] (PMID 38450909)
- 4-phenylbutyric acid inhibits the reaction [Arsenic Trioxide results in increased expression of CASP3 protein modified form] (PMID 27638049)
- 4-phenylbutyric acid inhibits the reaction [Bilirubin results in increased cleavage of CASP3 protein] (PMID 27578021)
- 4-phenylbutyric acid inhibits the reaction [Ficusin results in increased expression of CASP3 protein] (PMID 39299507)
- 4-phenylbutyric acid inhibits the reaction [Mercuric Chloride results in increased expression of CASP3 protein modified form] (PMID 32879258)
- 4-phenylbutyric acid inhibits the reaction [Tunicamycin results in increased expression of CASP3 protein modified form] (PMID 32407927)
- 2-(2-amino-3-methoxyphenyl)-4H-1-benzopyran-4-one inhibits the reaction [4-phenylbutyric acid inhibits the reaction [4-methyl-2,4-bis(4-hydroxyphenyl)pent-1-ene results in increased cleavage of CASP7 protein]] (PMID 33771661)
- 4-phenylbutyric acid inhibits the reaction [4-methyl-2,4-bis(4-hydroxyphenyl)pent-1-ene results in increased cleavage of CASP7 protein] (PMID 33771661)
- 4-phenylbutyric acid inhibits the reaction [Arecoline results in increased cleavage of CASP9 protein] (PMID 38450909)
- 4-phenylbutyric acid inhibits the reaction [Ficusin results in decreased activity of CAT protein] (PMID 39299507)
- 4-phenylbutyric acid inhibits the reaction [3-acetyldeoxynivalenol results in increased expression of and results in increased secretion of CCL2 protein] (PMID 35413383)
- 4-phenylbutyric acid inhibits the reaction [3-acetyldeoxynivalenol results in increased expression of CCL2 mRNA] (PMID 35413383)
- 4-phenylbutyric acid inhibits the reaction [3-acetyldeoxynivalenol results in increased expression of CCL8 mRNA] (PMID 35413383)
- 4-phenylbutyric acid promotes the reaction [[2,3,5-trichloro-6-phenyl-(1,4)benzoquinone co-treated with malondialdehyde-low density lipoprotein, human] results in increased expression of CD36 mRNA] (PMID 32434321)
- 4-phenylbutyric acid inhibits the reaction [Amiodarone results in increased expression of CIDEC mRNA] (PMID 28962527)
- 4-phenylbutyric acid inhibits the reaction [Busulfan results in decreased expression of CLDN11 protein] (PMID 35533795)
- 4-phenylbutyric acid inhibits the reaction [3-acetyldeoxynivalenol results in increased expression of CSF1 mRNA] (PMID 35413383)
- 4-phenylbutyric acid inhibits the reaction [3-acetyldeoxynivalenol results in increased expression of and results in increased secretion of CSF2 protein] (PMID 35413383)
- 4-phenylbutyric acid inhibits the reaction [3-acetyldeoxynivalenol results in increased expression of CSF3 mRNA] (PMID 35413383)
- 4-phenylbutyric acid inhibits the reaction [3-acetyldeoxynivalenol results in increased expression of DDIT3 mRNA] (PMID 35413383)
- 4-phenylbutyric acid inhibits the reaction [4-methyl-2,4-bis(4-hydroxyphenyl)pent-1-ene results in increased expression of DDIT3 protein] (PMID 33771661)
- 4-phenylbutyric acid inhibits the reaction [anandamide results in increased expression of DDIT3 protein] (PMID 26513129)
- 4-phenylbutyric acid inhibits the reaction [Arecoline results in increased phosphorylation of DDIT3 protein] (PMID 38450909)
- 4-phenylbutyric acid inhibits the reaction [Arsenic Trioxide results in increased expression of DDIT3 protein] (PMID 27638049)
- 4-phenylbutyric acid inhibits the reaction [Bilirubin results in increased expression of DDIT3 mRNA] (PMID 27578021)
- 4-phenylbutyric acid inhibits the reaction [Busulfan results in increased expression of DDIT3 protein] (PMID 35533795)
- 4-phenylbutyric acid inhibits the reaction [Cadmium Chloride results in increased expression of DDIT3 mRNA] (PMID 38242296)
- 4-phenylbutyric acid inhibits the reaction [Cadmium Chloride results in increased expression of DDIT3 protein] (PMID 38242296)
- 4-phenylbutyric acid inhibits the reaction [dibromoacetonitrile results in increased expression of DDIT3 protein] (PMID 38065397)
- 4-phenylbutyric acid inhibits the reaction [Dibutyl Phthalate results in increased expression of DDIT3 protein] (PMID 26804720)
- 4-phenylbutyric acid inhibits the reaction [Ficusin results in increased expression of DDIT3 protein] (PMID 39299507)
- 4-phenylbutyric acid inhibits the reaction [Glucosamine results in increased expression of DDIT3 mRNA] (PMID 30602124)
- 4-phenylbutyric acid inhibits the reaction [Glucosamine results in increased expression of DDIT3 protein] (PMID 30602124)
- 4-phenylbutyric acid inhibits the reaction [Hydrogen Peroxide results in increased expression of DDIT3 mRNA] (PMID 32578922)
- 4-phenylbutyric acid inhibits the reaction [Hydrogen Peroxide results in increased expression of DDIT3 protein] (PMID 32578922)
- 4-phenylbutyric acid inhibits the reaction [Lipopolysaccharides results in increased expression of DDIT3 protein] (PMID 28245985)
- 4-phenylbutyric acid inhibits the reaction [Mercuric Chloride results in increased expression of DDIT3 protein] (PMID 32879258)
- 4-phenylbutyric acid inhibits the reaction [perfluorooctanoic acid results in increased expression of DDIT3 mRNA] (PMID 32578922)
- 4-phenylbutyric acid inhibits the reaction [perfluorooctanoic acid results in increased expression of DDIT3 protein] (PMID 32578922)
- 4-phenylbutyric acid inhibits the reaction [Sunitinib results in increased expression of DDIT3 mRNA] (PMID 39613054)
- 4-phenylbutyric acid inhibits the reaction [titanium dioxide results in increased expression of DDIT3 mRNA] (PMID 31298478)
- 4-phenylbutyric acid inhibits the reaction [titanium dioxide results in increased expression of DDIT3 protein] (PMID 31298478)
- 4-phenylbutyric acid inhibits the reaction [Tunicamycin results in increased expression of DDIT3 mRNA] (PMID 32407927)
- 4-phenylbutyric acid inhibits the reaction [Tunicamycin results in increased expression of DDIT3 protein] (PMID 32407927)
- 4-phenylbutyric acid promotes the reaction [Palmitic Acid results in increased expression of DDIT3 mRNA] (PMID 36030031)
- 4-phenylbutyric acid inhibits the reaction [Amiodarone results in increased expression of DNAJB9 mRNA] (PMID 28962527)
- 4-phenylbutyric acid inhibits the reaction [Ficusin results in increased expression of DNM1L protein] (PMID 39299507)
- 4-phenylbutyric acid promotes the reaction [LEPR gene mutant form results in increased expression of EDEM1 mRNA] (PMID 23274897)
- 4-phenylbutyric acid inhibits the reaction [Cadmium Chloride results in increased phosphorylation of EIF2A protein] (PMID 38242296)
- 4-phenylbutyric acid inhibits the reaction [cyanoginosin LR results in increased phosphorylation of EIF2A protein] (PMID 34175825)
- 4-phenylbutyric acid inhibits the reaction [Arecoline results in increased phosphorylation of EIF2AK3 protein] (PMID 38450909)
- 4-phenylbutyric acid inhibits the reaction [Busulfan results in increased phosphorylation of EIF2AK3 protein] (PMID 35533795)
- 4-phenylbutyric acid inhibits the reaction [cyanoginosin LR results in increased phosphorylation of EIF2AK3 protein] (PMID 34175825)
- 4-phenylbutyric acid inhibits the reaction [dibromoacetonitrile results in increased phosphorylation of EIF2AK3 protein] (PMID 38065397)
- 4-phenylbutyric acid inhibits the reaction [mono-(2-ethylhexyl)phthalate results in increased phosphorylation of EIF2AK3 protein] (PMID 37692514)
- 4-phenylbutyric acid inhibits the reaction [3-acetyldeoxynivalenol results in increased expression of EIF2S1 mRNA] (PMID 35413383)
- 4-phenylbutyric acid inhibits the reaction [anandamide results in increased phosphorylation of EIF2S1 protein] (PMID 26513129)
- 4-phenylbutyric acid inhibits the reaction [Arsenic Trioxide results in increased phosphorylation of EIF2S1 protein] (PMID 27638049)
- 4-phenylbutyric acid inhibits the reaction [Busulfan results in increased phosphorylation of EIF2S1 protein] (PMID 35533795)
- 4-phenylbutyric acid inhibits the reaction [Dibutyl Phthalate results in increased expression of EIF2S1 protein modified form] (PMID 26804720)
- 4-phenylbutyric acid inhibits the reaction [Glucosamine results in increased phosphorylation of EIF2S1 protein] (PMID 30602124)
- 4-phenylbutyric acid inhibits the reaction [3-acetyldeoxynivalenol results in increased expression of ERN1 mRNA] (PMID 35413383)
- 4-phenylbutyric acid inhibits the reaction [Arecoline results in increased phosphorylation of ERN1 protein] (PMID 38450909)
- 4-phenylbutyric acid inhibits the reaction [Cadmium Chloride results in increased phosphorylation of ERN1 protein] (PMID 38242296)
- 4-phenylbutyric acid inhibits the reaction [mono-(2-ethylhexyl)phthalate results in increased phosphorylation of ERN1 protein] (PMID 37692514)
- 4-phenylbutyric acid promotes the reaction [Palmitic Acid results in increased expression of ERN1 mRNA] (PMID 36030031)
- 4-phenylbutyric acid inhibits the reaction [Tunicamycin results in increased expression of FASN mRNA] (PMID 32407927)
- 4-phenylbutyric acid promotes the reaction [LEPR gene mutant form results in increased expression of FKBP11 mRNA] (PMID 23274897)
- 4-phenylbutyric acid inhibits the reaction [Palmitic Acid results in decreased expression of FOXO1 mRNA] (PMID 36030031)
- 4-phenylbutyric acid inhibits the reaction [Palmitic Acid results in decreased expression of FOXO1 protein] (PMID 36030031)
- 4-phenylbutyric acid inhibits the reaction [Busulfan results in decreased expression of GJA1 protein] (PMID 35533795)
- 4-phenylbutyric acid inhibits the reaction [LEPR gene mutant form results in decreased expression of GPD2 mRNA] (PMID 23274897)
- 4-phenylbutyric acid inhibits the reaction [Ficusin results in increased expression of GPT protein] (PMID 39299507)
- 4-phenylbutyric acid inhibits the reaction [TAK-875 results in increased expression of GPT protein] (PMID 30243991)
- 4-phenylbutyric acid inhibits the reaction [triptolide results in increased expression of GPT protein] (PMID 36520315)
- 4-phenylbutyric acid inhibits the reaction [Cadmium Chloride results in increased expression of GSDMD mRNA] (PMID 30796460)
- 2-(2-amino-3-methoxyphenyl)-4H-1-benzopyran-4-one inhibits the reaction [4-phenylbutyric acid inhibits the reaction [4-methyl-2,4-bis(4-hydroxyphenyl)pent-1-ene results in increased expression of HSPA5 protein]] (PMID 33771661)
- 4-phenylbutyric acid inhibits the reaction [[2,3,5-trichloro-6-phenyl-(1,4)benzoquinone co-treated with malondialdehyde-low density lipoprotein, human] results in increased expression of HSPA5 mRNA] (PMID 32434321)
- 4-phenylbutyric acid inhibits the reaction [3-acetyldeoxynivalenol results in increased expression of HSPA5 mRNA] (PMID 35413383)
- 4-phenylbutyric acid inhibits the reaction [4-methyl-2,4-bis(4-hydroxyphenyl)pent-1-ene results in increased expression of HSPA5 protein] (PMID 33771661)
- 4-phenylbutyric acid inhibits the reaction [Arecoline results in increased expression of HSPA5 protein] (PMID 38450909)
- 4-phenylbutyric acid inhibits the reaction [Arsenic Trioxide results in increased expression of HSPA5 protein] (PMID 27638049)
- 4-phenylbutyric acid inhibits the reaction [Bilirubin results in increased expression of HSPA5 mRNA] (PMID 27578021)
- 4-phenylbutyric acid inhibits the reaction [Busulfan results in increased expression of HSPA5 protein] (PMID 35533795)
- 4-phenylbutyric acid inhibits the reaction [Cadmium Chloride results in increased expression of HSPA5 mRNA] (PMID 38242296)
- 4-phenylbutyric acid inhibits the reaction [Cadmium Chloride results in increased expression of HSPA5 protein] (PMID 38242296)
- 4-phenylbutyric acid inhibits the reaction [dibromoacetonitrile results in increased expression of HSPA5 protein] (PMID 38065397)
- 4-phenylbutyric acid inhibits the reaction [Dibutyl Phthalate results in increased expression of HSPA5 protein] (PMID 26804720)
- 4-phenylbutyric acid inhibits the reaction [Ficusin results in increased expression of HSPA5 protein] (PMID 39299507)
- 4-phenylbutyric acid inhibits the reaction [Glucosamine results in increased expression of HSPA5 mRNA] (PMID 30602124)
- 4-phenylbutyric acid inhibits the reaction [Glucosamine results in increased expression of HSPA5 protein] (PMID 30602124)
- 4-phenylbutyric acid inhibits the reaction [Lipopolysaccharides results in increased expression of HSPA5 protein] (PMID 28245985)
- 4-phenylbutyric acid inhibits the reaction [Mercuric Chloride results in increased expression of HSPA5 protein] (PMID 32879258)
- 4-phenylbutyric acid inhibits the reaction [Palmitic Acid results in increased expression of HSPA5 mRNA] (PMID 36030031)
- 4-phenylbutyric acid inhibits the reaction [Palmitic Acid results in increased expression of HSPA5 protein] (PMID 36030031)
- 4-phenylbutyric acid inhibits the reaction [Rotenone results in increased expression of HSPA5 protein] (PMID 17459145)
- 4-phenylbutyric acid inhibits the reaction [titanium dioxide results in increased expression of HSPA5 mRNA] (PMID 31298478)
- 4-phenylbutyric acid inhibits the reaction [titanium dioxide results in increased expression of HSPA5 protein] (PMID 31298478)
- 4-phenylbutyric acid inhibits the reaction [Tunicamycin results in increased expression of HSPA5 mRNA] (PMID 32407927)
- 4-phenylbutyric acid inhibits the reaction [Tunicamycin results in increased expression of HSPA5 protein] (PMID 32407927)
- 4-phenylbutyric acid inhibits the reaction [3-acetyldeoxynivalenol results in increased expression of and results in increased secretion of IFNB1 protein] (PMID 35413383)
- 4-phenylbutyric acid inhibits the reaction [3-acetyldeoxynivalenol results in increased expression of IFNB1 mRNA] (PMID 35413383)
